L-lysine biosynthesis via DAP pathway in Desulfosudis oleivorans (strain DSM 6200 / JCM 39069 / Hxd3) (Desulfococcus oleovorans)

Class: Amino-acid biosynthesis

Sub-pathway: LL-2,6-diaminopimelate from (S)-tetrahydrodipicolinate (aminotransferase route)
Step 1 of 1: LL-diaminopimelate aminotransferase, gene dapL (Dole_2779), UniProt A8ZXV5, EC 2.6.1.83
  (2S,6S)-2,6-diaminopimelate + 2-oxoglutarate = (S)-2,3,4,5-tetrahydrodipicolinate + L-glutamate + H2O + H(+) [RHEA:23988]
  Cofactors: pyridoxal 5'-phosphate
  Evidence for the pathway: by sequence model
